3-(2-hydroxy-4-(1,1-dimethylheptyl)phenyl)-4-(3-hydroxypropyl)cyclohexanol (part 2 of 3)
Homo sapiens, Comparative Toxicogenomics Database, MeSH C054649

- N-1-naphthalenyl-1-pentyl-1H-indazole-3-carboxamide inhibits the reaction [3-(2-hydroxy-4-(1,1-dimethylheptyl)phenyl)-4-(3-hydroxypropyl)cyclohexanol binds to and results in increased activity of CNR1 protein] (PMID 27429655)
- N-1-naphthalenyl-1-pentyl-1H-indazole-3-carboxamide inhibits the reaction [[3-(2-hydroxy-4-(1,1-dimethylheptyl)phenyl)-4-(3-hydroxypropyl)cyclohexanol binds to and results in increased activity of CNR1 protein] inhibits the reaction [Colforsin results in increased chemical synthesis of Cyclic AMP]] (PMID 27429655)
- N-(adamantan-1-yl)-1-(5-fluoropentyl)-1H-indole-3-carboxamide inhibits the reaction [3-(2-hydroxy-4-(1,1-dimethylheptyl)phenyl)-4-(3-hydroxypropyl)cyclohexanol binds to and results in increased activity of CNR1 protein] (PMID 27429655)
- N-(adamantan-1-yl)-1-(5-fluoropentyl)-1H-indole-3-carboxamide inhibits the reaction [[3-(2-hydroxy-4-(1,1-dimethylheptyl)phenyl)-4-(3-hydroxypropyl)cyclohexanol binds to and results in increased activity of CNR1 protein] inhibits the reaction [Colforsin results in increased chemical synthesis of Cyclic AMP]] (PMID 27429655)
- N-(adamantan-1-yl)-1-(5-fluoropentyl)-1H-indole-3-carboxamide inhibits the reaction [3-(2-hydroxy-4-(1,1-dimethylheptyl)phenyl)-4-(3-hydroxypropyl)cyclohexanol binds to CNR1 protein] (PMID 28597570)
- N-(adamtan-1-yl)-1-pentyl-1H-indole-3-carboxamide analog inhibits the reaction [3-(2-hydroxy-4-(1,1-dimethylheptyl)phenyl)-4-(3-hydroxypropyl)cyclohexanol binds to and results in increased activity of CNR1 protein] (PMID 27429655)
- N-(adamtan-1-yl)-1-pentyl-1H-indole-3-carboxamide analog inhibits the reaction [[3-(2-hydroxy-4-(1,1-dimethylheptyl)phenyl)-4-(3-hydroxypropyl)cyclohexanol binds to and results in increased activity of CNR1 protein] inhibits the reaction [Colforsin results in increased chemical synthesis of Cyclic AMP]] (PMID 27429655)
- N-(adamtan-1-yl)-1-pentyl-1H-indole-3-carboxamide inhibits the reaction [3-(2-hydroxy-4-(1,1-dimethylheptyl)phenyl)-4-(3-hydroxypropyl)cyclohexanol binds to and results in increased activity of CNR1 protein] (PMID 27429655)
- N-(adamtan-1-yl)-1-pentyl-1H-indole-3-carboxamide inhibits the reaction [[3-(2-hydroxy-4-(1,1-dimethylheptyl)phenyl)-4-(3-hydroxypropyl)cyclohexanol binds to and results in increased activity of CNR1 protein] inhibits the reaction [Colforsin results in increased chemical synthesis of Cyclic AMP]] (PMID 27429655)
- napht-1-yl 1-(5-fluoropentyl)-1H-indole-3-carboxylate inhibits the reaction [3-(2-hydroxy-4-(1,1-dimethylheptyl)phenyl)-4-(3-hydroxypropyl)cyclohexanol binds to and results in increased activity of CNR1 protein] (PMID 27429655)
- napht-1-yl 1-(5-fluoropentyl)-1H-indole-3-carboxylate inhibits the reaction [[3-(2-hydroxy-4-(1,1-dimethylheptyl)phenyl)-4-(3-hydroxypropyl)cyclohexanol binds to and results in increased activity of CNR1 protein] inhibits the reaction [Colforsin results in increased chemical synthesis of Cyclic AMP]] (PMID 27429655)
- Pertussis Toxin inhibits the reaction [3-(2-hydroxy-4-(1,1-dimethylheptyl)phenyl)-4-(3-hydroxypropyl)cyclohexanol results in increased activity of CNR1 protein] (PMID 27421060)
- ridaifen-B inhibits the reaction [3-(2-hydroxy-4-(1,1-dimethylheptyl)phenyl)-4-(3-hydroxypropyl)cyclohexanol binds to CNR1 protein] (PMID 29906493)
- Rimonabant inhibits the reaction [[3-(2-hydroxy-4-(1,1-dimethylheptyl)phenyl)-4-(3-hydroxypropyl)cyclohexanol binds to and results in increased activity of CNR1 protein] which results in increased abundance of Cyclic AMP] (PMID 10422789)
- Tamoxifen inhibits the reaction [3-(2-hydroxy-4-(1,1-dimethylheptyl)phenyl)-4-(3-hydroxypropyl)cyclohexanol binds to CNR1 protein] (PMID 27936172)
- tetrahydrocannabivarin 9 inhibits the reaction [3-(2-hydroxy-4-(1,1-dimethylheptyl)phenyl)-4-(3-hydroxypropyl)cyclohexanol binds to CNR1 protein] (PMID 27498155)
- THJ-2201 inhibits the reaction [3-(2-hydroxy-4-(1,1-dimethylheptyl)phenyl)-4-(3-hydroxypropyl)cyclohexanol binds to and results in increased activity of CNR1 protein] (PMID 27429655)
- THJ-2201 inhibits the reaction [[3-(2-hydroxy-4-(1,1-dimethylheptyl)phenyl)-4-(3-hydroxypropyl)cyclohexanol binds to and results in increased activity of CNR1 protein] inhibits the reaction [Colforsin results in increased chemical synthesis of Cyclic AMP]] (PMID 27429655)
- XLR-11 analog inhibits the reaction [3-(2-hydroxy-4-(1,1-dimethylheptyl)phenyl)-4-(3-hydroxypropyl)cyclohexanol binds to and results in increased activity of CNR1 protein] (PMID 27429655)
- XLR-11 analog inhibits the reaction [[3-(2-hydroxy-4-(1,1-dimethylheptyl)phenyl)-4-(3-hydroxypropyl)cyclohexanol binds to and results in increased activity of CNR1 protein] inhibits the reaction [Colforsin results in increased chemical synthesis of Cyclic AMP]] (PMID 27429655)
- XLR-11 inhibits the reaction [3-(2-hydroxy-4-(1,1-dimethylheptyl)phenyl)-4-(3-hydroxypropyl)cyclohexanol binds to and results in increased activity of CNR1 protein] (PMID 27429655)
- XLR-11 inhibits the reaction [[3-(2-hydroxy-4-(1,1-dimethylheptyl)phenyl)-4-(3-hydroxypropyl)cyclohexanol binds to and results in increased activity of CNR1 protein] inhibits the reaction [Colforsin results in increased chemical synthesis of Cyclic AMP]] (PMID 27429655)
- XLR-11 inhibits the reaction [3-(2-hydroxy-4-(1,1-dimethylheptyl)phenyl)-4-(3-hydroxypropyl)cyclohexanol binds to CNR1 protein] (PMID 28087785)
- XLR-11 metabolite inhibits the reaction [3-(2-hydroxy-4-(1,1-dimethylheptyl)phenyl)-4-(3-hydroxypropyl)cyclohexanol binds to CNR1 protein] (PMID 28087785)
- 1-(1-pentyl-1H-indol-3-yl)-2-o-tolylethanone inhibits the reaction [3-(2-hydroxy-4-(1,1-dimethylheptyl)phenyl)-4-(3-hydroxypropyl)cyclohexanol binds to CNR2 protein] (PMID 29113898)
- 1-(2-cyclohexylethyl)-3-(2-methoxyphenylacetyl)indole inhibits the reaction [3-(2-hydroxy-4-(1,1-dimethylheptyl)phenyl)-4-(3-hydroxypropyl)cyclohexanol binds to and results in increased activity of CNR2 protein] (PMID 27429655)
- 1-(2-cyclohexylethyl)-3-(2-methoxyphenylacetyl)indole inhibits the reaction [[3-(2-hydroxy-4-(1,1-dimethylheptyl)phenyl)-4-(3-hydroxypropyl)cyclohexanol binds to and results in increased activity of CNR2 protein] inhibits the reaction [Colforsin results in increased chemical synthesis of Cyclic AMP]] (PMID 27429655)
- (1-(2-morpholin-4-yl-ethyl)-1H-indol-3-yl)-(2,2,3,3-tetramethylcyclopropyl)methanone inhibits the reaction [3-(2-hydroxy-4-(1,1-dimethylheptyl)phenyl)-4-(3-hydroxypropyl)cyclohexanol binds to and results in increased activity of CNR2 protein] (PMID 27429655)
- (1-(2-morpholin-4-yl-ethyl)-1H-indol-3-yl)-(2,2,3,3-tetramethylcyclopropyl)methanone inhibits the reaction [[3-(2-hydroxy-4-(1,1-dimethylheptyl)phenyl)-4-(3-hydroxypropyl)cyclohexanol binds to and results in increased activity of CNR2 protein] inhibits the reaction [Colforsin results in increased chemical synthesis of Cyclic AMP]] (PMID 27429655)
- 1-(5-fluoropentyl)-3-(4-methyl-1-naphthoyl)indole analog inhibits the reaction [3-(2-hydroxy-4-(1,1-dimethylheptyl)phenyl)-4-(3-hydroxypropyl)cyclohexanol binds to and results in increased activity of CNR2 protein] (PMID 27429655)
- 1-(5-fluoropentyl)-3-(4-methyl-1-naphthoyl)indole analog inhibits the reaction [[3-(2-hydroxy-4-(1,1-dimethylheptyl)phenyl)-4-(3-hydroxypropyl)cyclohexanol binds to and results in increased activity of CNR2 protein] inhibits the reaction [Colforsin results in increased chemical synthesis of Cyclic AMP]] (PMID 27429655)
- 1-(5-fluoropentyl)-3-(4-methyl-1-naphthoyl)indole inhibits the reaction [3-(2-hydroxy-4-(1,1-dimethylheptyl)phenyl)-4-(3-hydroxypropyl)cyclohexanol binds to and results in increased activity of CNR2 protein] (PMID 27429655)
- 1-(5-fluoropentyl)-3-(4-methyl-1-naphthoyl)indole inhibits the reaction [[3-(2-hydroxy-4-(1,1-dimethylheptyl)phenyl)-4-(3-hydroxypropyl)cyclohexanol binds to and results in increased activity of CNR2 protein] inhibits the reaction [Colforsin results in increased chemical synthesis of Cyclic AMP]] (PMID 27429655)
- 1-(5-fluoropentyl)-3-(4-methyl-1-naphthoyl)indole inhibits the reaction [3-(2-hydroxy-4-(1,1-dimethylheptyl)phenyl)-4-(3-hydroxypropyl)cyclohexanol binds to CNR2 protein] (PMID 29113898)
- 1-(cyclohexylmethyl)-1H-indole-3-carboxylic acid 8-quinolinyl ester inhibits the reaction [3-(2-hydroxy-4-(1,1-dimethylheptyl)phenyl)-4-(3-hydroxypropyl)cyclohexanol binds to and results in increased activity of CNR2 protein] (PMID 27429655)
- 1-(cyclohexylmethyl)-1H-indole-3-carboxylic acid 8-quinolinyl ester inhibits the reaction [[3-(2-hydroxy-4-(1,1-dimethylheptyl)phenyl)-4-(3-hydroxypropyl)cyclohexanol binds to and results in increased activity of CNR2 protein] inhibits the reaction [Colforsin results in increased chemical synthesis of Cyclic AMP]] (PMID 27429655)
- 1-pentyfluoro-1H-indole-3-carboxylic acid 8-quinolinyl ester inhibits the reaction [3-(2-hydroxy-4-(1,1-dimethylheptyl)phenyl)-4-(3-hydroxypropyl)cyclohexanol binds to and results in increased activity of CNR2 protein] (PMID 27429655)
- 1-pentyfluoro-1H-indole-3-carboxylic acid 8-quinolinyl ester inhibits the reaction [[3-(2-hydroxy-4-(1,1-dimethylheptyl)phenyl)-4-(3-hydroxypropyl)cyclohexanol binds to and results in increased activity of CNR2 protein] inhibits the reaction [Colforsin results in increased chemical synthesis of Cyclic AMP]] (PMID 27429655)
- (1-pentyl-1H-indol-3-yl)(2,2,3,3-tetramethylcyclopropyl)methanone inhibits the reaction [3-(2-hydroxy-4-(1,1-dimethylheptyl)phenyl)-4-(3-hydroxypropyl)cyclohexanol binds to and results in increased activity of CNR2 protein] (PMID 27429655)
- (1-pentyl-1H-indol-3-yl)(2,2,3,3-tetramethylcyclopropyl)methanone inhibits the reaction [[3-(2-hydroxy-4-(1,1-dimethylheptyl)phenyl)-4-(3-hydroxypropyl)cyclohexanol binds to and results in increased activity of CNR2 protein] inhibits the reaction [Colforsin results in increased chemical synthesis of Cyclic AMP]] (PMID 27429655)
- (1-pentyl-1H-indol-3-yl)(2,2,3,3-tetramethylcyclopropyl)methanone inhibits the reaction [3-(2-hydroxy-4-(1,1-dimethylheptyl)phenyl)-4-(3-hydroxypropyl)cyclohexanol binds to CNR2 protein] (PMID 28087785)
- (1-pentyl-1H-indol-3-yl)(2,2,3,3-tetramethylcyclopropyl)methanone metabolite inhibits the reaction [3-(2-hydroxy-4-(1,1-dimethylheptyl)phenyl)-4-(3-hydroxypropyl)cyclohexanol binds to CNR2 protein] (PMID 28087785)
- 1-pentyl-1H-indole-3-carboxylic acid 8-quinolinyl ester inhibits the reaction [3-(2-hydroxy-4-(1,1-dimethylheptyl)phenyl)-4-(3-hydroxypropyl)cyclohexanol binds to and results in increased activity of CNR2 protein] (PMID 27429655)
- 1-pentyl-1H-indole-3-carboxylic acid 8-quinolinyl ester inhibits the reaction [[3-(2-hydroxy-4-(1,1-dimethylheptyl)phenyl)-4-(3-hydroxypropyl)cyclohexanol binds to and results in increased activity of CNR2 protein] inhibits the reaction [Colforsin results in increased chemical synthesis of Cyclic AMP]] (PMID 27429655)
- 1-pentyl-1H-indole-3-carboxylic acid 8-quinolinyl ester inhibits the reaction [3-(2-hydroxy-4-(1,1-dimethylheptyl)phenyl)-4-(3-hydroxypropyl)cyclohexanol binds to CNR2 protein] (PMID 28087785)
- 1-pentyl-3-(1-naphthoyl)indole analog inhibits the reaction [3-(2-hydroxy-4-(1,1-dimethylheptyl)phenyl)-4-(3-hydroxypropyl)cyclohexanol binds to and results in increased activity of CNR2 protein] (PMID 27429655)
- 1-pentyl-3-(1-naphthoyl)indole analog inhibits the reaction [[3-(2-hydroxy-4-(1,1-dimethylheptyl)phenyl)-4-(3-hydroxypropyl)cyclohexanol binds to and results in increased activity of CNR2 protein] inhibits the reaction [Colforsin results in increased chemical synthesis of Cyclic AMP]] (PMID 27429655)
- 1-pentyl-3-(1-naphthoyl)indole inhibits the reaction [3-(2-hydroxy-4-(1,1-dimethylheptyl)phenyl)-4-(3-hydroxypropyl)cyclohexanol binds to CNR2 protein] (PMID 23537664, 27527584)
- 1-pentyl-3-(1-naphthoyl)indole metabolite inhibits the reaction [3-(2-hydroxy-4-(1,1-dimethylheptyl)phenyl)-4-(3-hydroxypropyl)cyclohexanol binds to CNR2 protein] (PMID 23537664)
- 2-(4-methoxyphenyl)-1-(1-pentyl-indol-3-yl)methanone inhibits the reaction [3-(2-hydroxy-4-(1,1-dimethylheptyl)phenyl)-4-(3-hydroxypropyl)cyclohexanol binds to and results in increased activity of CNR2 protein] (PMID 27429655)
- 2-(4-methoxyphenyl)-1-(1-pentyl-indol-3-yl)methanone inhibits the reaction [[3-(2-hydroxy-4-(1,1-dimethylheptyl)phenyl)-4-(3-hydroxypropyl)cyclohexanol binds to and results in increased activity of CNR2 protein] inhibits the reaction [Colforsin results in increased chemical synthesis of Cyclic AMP]] (PMID 27429655)
- 2-iodophenyl-(1-(1-methylpiperidin-2-ylmethyl)-1H-indol-3-yl)methanone inhibits the reaction [3-(2-hydroxy-4-(1,1-dimethylheptyl)phenyl)-4-(3-hydroxypropyl)cyclohexanol binds to CNR2 protein] (PMID 29113898)
- 3-(2-cyano-3-(trifluoromethyl)phenoxy)phenyl-4,4,4-trifluoro-1-butanesulfonate analog inhibits the reaction [3-(2-hydroxy-4-(1,1-dimethylheptyl)phenyl)-4-(3-hydroxypropyl)cyclohexanol binds to CNR2 protein] (PMID 21880487)
- 3-(2-cyano-3-(trifluoromethyl)phenoxy)phenyl-4,4,4-trifluoro-1-butanesulfonate inhibits the reaction [3-(2-hydroxy-4-(1,1-dimethylheptyl)phenyl)-4-(3-hydroxypropyl)cyclohexanol binds to CNR2 protein] (PMID 21880487)
- 3-(2-hydroxy-4-(1,1-dimethylheptyl)phenyl)-4-(3-hydroxypropyl)cyclohexanol binds to and results in increased activity of CNR2 protein (PMID 10821843, 21871882, 27194477)
- [3-(2-hydroxy-4-(1,1-dimethylheptyl)phenyl)-4-(3-hydroxypropyl)cyclohexanol binds to and results in increased activity of CNR2 protein] inhibits the reaction [Colforsin results in increased abundance of Cyclic AMP] (PMID 17558435)
- [3-(2-hydroxy-4-(1,1-dimethylheptyl)phenyl)-4-(3-hydroxypropyl)cyclohexanol binds to and results in increased activity of CNR2 protein] inhibits the reaction [Colforsin results in increased chemical synthesis of Cyclic AMP] (PMID 27429655)
- [3-(2-hydroxy-4-(1,1-dimethylheptyl)phenyl)-4-(3-hydroxypropyl)cyclohexanol binds to and results in increased activity of CNR2 protein] which results in increased expression of CXCL8 mRNA (PMID 10821843)
- [3-(2-hydroxy-4-(1,1-dimethylheptyl)phenyl)-4-(3-hydroxypropyl)cyclohexanol binds to and results in increased activity of CNR2 protein] which results in increased expression of JUNB mRNA (PMID 10821843)
- [3-(2-hydroxy-4-(1,1-dimethylheptyl)phenyl)-4-(3-hydroxypropyl)cyclohexanol binds to and results in increased activity of CNR2 protein] which results in increased expression of NFKBIA mRNA (PMID 10821843)
- [3-(2-hydroxy-4-(1,1-dimethylheptyl)phenyl)-4-(3-hydroxypropyl)cyclohexanol binds to and results in increased activity of CNR2 protein] which results in increased expression of TNF mRNA (PMID 10821843)
- 3-(2-hydroxy-4-(1,1-dimethylheptyl)phenyl)-4-(3-hydroxypropyl)cyclohexanol inhibits the reaction [Colforsin results in increased activity of CNR2 protein] (PMID 28861508)
- 3-(2-hydroxy-4-(1,1-dimethylheptyl)phenyl)-4-(3-hydroxypropyl)cyclohexanol promotes the reaction [CNR2 protein binds to Guanosine 5'-O-(3-Thiotriphosphate)] (PMID 28087785)
- 3-(2-hydroxy-4-(1,1-dimethylheptyl)phenyl)-4-(3-hydroxypropyl)cyclohexanol promotes the reaction [Guanosine 5'-O-(3-Thiotriphosphate) binds to CNR2 protein] (PMID 27936172, 29549157, 29906493)
- 3-(2-hydroxy-4-(1,1-dimethylheptyl)phenyl)-4-(3-hydroxypropyl)cyclohexanol results in increased activity of and affects the localization of CNR2 protein (PMID 31368508)
- [3-(2-hydroxy-4-(1,1-dimethylheptyl)phenyl)-4-(3-hydroxypropyl)cyclohexanol results in increased activity of CNR2 protein] which results in decreased secretion of CXCL8 protein (PMID 19255745)
- 3-((adamantan-1-yl)carbonyl)-1-pentylindole analog inhibits the reaction [3-(2-hydroxy-4-(1,1-dimethylheptyl)phenyl)-4-(3-hydroxypropyl)cyclohexanol binds to and results in increased activity of CNR2 protein] (PMID 27429655)
- 3-((adamantan-1-yl)carbonyl)-1-pentylindole analog inhibits the reaction [[3-(2-hydroxy-4-(1,1-dimethylheptyl)phenyl)-4-(3-hydroxypropyl)cyclohexanol binds to and results in increased activity of CNR2 protein] inhibits the reaction [Colforsin results in increased chemical synthesis of Cyclic AMP]] (PMID 27429655)
- 3-((adamantan-1-yl)carbonyl)-1-pentylindole inhibits the reaction [3-(2-hydroxy-4-(1,1-dimethylheptyl)phenyl)-4-(3-hydroxypropyl)cyclohexanol binds to and results in increased activity of CNR2 protein] (PMID 27429655)
- 3-((adamantan-1-yl)carbonyl)-1-pentylindole inhibits the reaction [[3-(2-hydroxy-4-(1,1-dimethylheptyl)phenyl)-4-(3-hydroxypropyl)cyclohexanol binds to and results in increased activity of CNR2 protein] inhibits the reaction [Colforsin results in increased chemical synthesis of Cyclic AMP]] (PMID 27429655)
- (3R)-((2,3-dihydro-5-methyl-3-((4-morpholinyl)methyl)pyrrolo-(1,2,3-de)-1,4-benzoxazin-6-yl)(1-naphthalenyl))methanone inhibits the reaction [3-(2-hydroxy-4-(1,1-dimethylheptyl)phenyl)-4-(3-hydroxypropyl)cyclohexanol binds to CNR2 protein] (PMID 22971837)
- (4-ethyl-1-naphthalenyl)(1-(5-fluoropentyl)-1H-indol-3-yl)methanone inhibits the reaction [3-(2-hydroxy-4-(1,1-dimethylheptyl)phenyl)-4-(3-hydroxypropyl)cyclohexanol binds to and results in increased activity of CNR2 protein] (PMID 27429655)
- (4-ethyl-1-naphthalenyl)(1-(5-fluoropentyl)-1H-indol-3-yl)methanone inhibits the reaction [[3-(2-hydroxy-4-(1,1-dimethylheptyl)phenyl)-4-(3-hydroxypropyl)cyclohexanol binds to and results in increased activity of CNR2 protein] inhibits the reaction [Colforsin results in increased chemical synthesis of Cyclic AMP]] (PMID 27429655)
- (4-ethyl-1-naphthalenyl)(1-(5-fluoropentyl)-1H-indol-3-yl)methanone inhibits the reaction [3-(2-hydroxy-4-(1,1-dimethylheptyl)phenyl)-4-(3-hydroxypropyl)cyclohexanol binds to CNR2 protein] (PMID 29113898)
- 4-ethylnaphthalen-1-yl-(1-pentylindol-3-yl)methanone inhibits the reaction [3-(2-hydroxy-4-(1,1-dimethylheptyl)phenyl)-4-(3-hydroxypropyl)cyclohexanol binds to CNR2 protein] (PMID 29113898)
- 4-hydroxy-N-desmethyltamoxifen inhibits the reaction [3-(2-hydroxy-4-(1,1-dimethylheptyl)phenyl)-4-(3-hydroxypropyl)cyclohexanol binds to CNR2 protein] (PMID 27936172)
- 5F-CUMYL-PICA inhibits the reaction [3-(2-hydroxy-4-(1,1-dimethylheptyl)phenyl)-4-(3-hydroxypropyl)cyclohexanol binds to CNR2 protein] (PMID 29549157)
- AB-FUBINACA inhibits the reaction [3-(2-hydroxy-4-(1,1-dimethylheptyl)phenyl)-4-(3-hydroxypropyl)cyclohexanol binds to CNR2 protein] (PMID 28597570)
- afimoxifene inhibits the reaction [3-(2-hydroxy-4-(1,1-dimethylheptyl)phenyl)-4-(3-hydroxypropyl)cyclohexanol binds to CNR2 protein] (PMID 27936172)
- AM 281 inhibits the reaction [3-(2-hydroxy-4-(1,1-dimethylheptyl)phenyl)-4-(3-hydroxypropyl)cyclohexanol binds to CNR2 protein] (PMID 27936172)
- AM 6527 analog inhibits the reaction [3-(2-hydroxy-4-(1,1-dimethylheptyl)phenyl)-4-(3-hydroxypropyl)cyclohexanol binds to and results in increased activity of CNR2 protein] (PMID 27429655)
- AM 6527 analog inhibits the reaction [[3-(2-hydroxy-4-(1,1-dimethylheptyl)phenyl)-4-(3-hydroxypropyl)cyclohexanol binds to and results in increased activity of CNR2 protein] inhibits the reaction [Colforsin results in increased chemical synthesis of Cyclic AMP]] (PMID 27429655)
- AM 6527 inhibits the reaction [3-(2-hydroxy-4-(1,1-dimethylheptyl)phenyl)-4-(3-hydroxypropyl)cyclohexanol binds to and results in increased activity of CNR2 protein] (PMID 27429655)
- AM 6527 inhibits the reaction [[3-(2-hydroxy-4-(1,1-dimethylheptyl)phenyl)-4-(3-hydroxypropyl)cyclohexanol binds to and results in increased activity of CNR2 protein] inhibits the reaction [Colforsin results in increased chemical synthesis of Cyclic AMP]] (PMID 27429655)
- Cannabidiol analog inhibits the reaction [3-(2-hydroxy-4-(1,1-dimethylheptyl)phenyl)-4-(3-hydroxypropyl)cyclohexanol binds to CNR2 protein] (PMID 30033591)
- cannabigerol affects the reaction [3-(2-hydroxy-4-(1,1-dimethylheptyl)phenyl)-4-(3-hydroxypropyl)cyclohexanol binds to CNR2 protein] (PMID 22971837)
- cannabinoid CB2 receptor agonist ABK5 inhibits the reaction [3-(2-hydroxy-4-(1,1-dimethylheptyl)phenyl)-4-(3-hydroxypropyl)cyclohexanol binds to CNR2 protein] (PMID 30951717)
- CNR2 protein affects the susceptibility to 3-(2-hydroxy-4-(1,1-dimethylheptyl)phenyl)-4-(3-hydroxypropyl)cyclohexanol (PMID 30504240)
- [CNR2 protein affects the susceptibility to 3-(2-hydroxy-4-(1,1-dimethylheptyl)phenyl)-4-(3-hydroxypropyl)cyclohexanol] which results in increased phosphorylation of MAPK1 protein (PMID 30504240)
- [CNR2 protein affects the susceptibility to 3-(2-hydroxy-4-(1,1-dimethylheptyl)phenyl)-4-(3-hydroxypropyl)cyclohexanol] which results in increased phosphorylation of MAPK3 protein (PMID 30504240)
- [CNR2 protein affects the susceptibility to 3-(2-hydroxy-4-(1,1-dimethylheptyl)phenyl)-4-(3-hydroxypropyl)cyclohexanol] which results in increased phosphorylation of MAPK8 protein (PMID 30504240)
- CNR2 protein promotes the reaction [3-(2-hydroxy-4-(1,1-dimethylheptyl)phenyl)-4-(3-hydroxypropyl)cyclohexanol results in increased expression of CXCL8 mRNA] (PMID 10218491)
- CNR2 protein promotes the reaction [3-(2-hydroxy-4-(1,1-dimethylheptyl)phenyl)-4-(3-hydroxypropyl)cyclohexanol results in increased expression of CXCL8 protein] (PMID 10218491)
- delta(9)-tetrahydrocannabinolic acid inhibits the reaction [3-(2-hydroxy-4-(1,1-dimethylheptyl)phenyl)-4-(3-hydroxypropyl)cyclohexanol binds to CNR2 protein] (PMID 28861508, 32510591)
- dibenzofuran analog inhibits the reaction [3-(2-hydroxy-4-(1,1-dimethylheptyl)phenyl)-4-(3-hydroxypropyl)cyclohexanol binds to CNR2 protein] (PMID 21880487)
- Dronabinol inhibits the reaction [3-(2-hydroxy-4-(1,1-dimethylheptyl)phenyl)-4-(3-hydroxypropyl)cyclohexanol binds to and results in increased activity of CNR2 protein] (PMID 27429655)
- Dronabinol inhibits the reaction [[3-(2-hydroxy-4-(1,1-dimethylheptyl)phenyl)-4-(3-hydroxypropyl)cyclohexanol binds to and results in increased activity of CNR2 protein] inhibits the reaction [Colforsin results in increased chemical synthesis of Cyclic AMP]] (PMID 27429655)
- Dronabinol inhibits the reaction [3-(2-hydroxy-4-(1,1-dimethylheptyl)phenyl)-4-(3-hydroxypropyl)cyclohexanol binds to CNR2 protein] (PMID 27527584, 28861508, 29113898)
- Endocannabinoids inhibits the reaction [3-(2-hydroxy-4-(1,1-dimethylheptyl)phenyl)-4-(3-hydroxypropyl)cyclohexanol binds to and results in increased activity of CNR2 protein] (PMID 30102254)
- FDU-PB-22 inhibits the reaction [3-(2-hydroxy-4-(1,1-dimethylheptyl)phenyl)-4-(3-hydroxypropyl)cyclohexanol binds to and results in increased activity of CNR2 protein] (PMID 27429655)
- FDU-PB-22 inhibits the reaction [[3-(2-hydroxy-4-(1,1-dimethylheptyl)phenyl)-4-(3-hydroxypropyl)cyclohexanol binds to and results in increased activity of CNR2 protein] inhibits the reaction [Colforsin results in increased chemical synthesis of Cyclic AMP]] (PMID 27429655)
- FUB-PB-22 compound inhibits the reaction [3-(2-hydroxy-4-(1,1-dimethylheptyl)phenyl)-4-(3-hydroxypropyl)cyclohexanol binds to and results in increased activity of CNR2 protein] (PMID 27429655)
- FUB-PB-22 compound inhibits the reaction [[3-(2-hydroxy-4-(1,1-dimethylheptyl)phenyl)-4-(3-hydroxypropyl)cyclohexanol binds to and results in increased activity of CNR2 protein] inhibits the reaction [Colforsin results in increased chemical synthesis of Cyclic AMP]] (PMID 27429655)
- Ibuprofen analog inhibits the reaction [3-(2-hydroxy-4-(1,1-dimethylheptyl)phenyl)-4-(3-hydroxypropyl)cyclohexanol binds to CNR2 protein] (PMID 17397826)
- Indazoles analog inhibits the reaction [3-(2-hydroxy-4-(1,1-dimethylheptyl)phenyl)-4-(3-hydroxypropyl)cyclohexanol binds to and results in increased activity of CNR2 protein] (PMID 27429655)
- Indazoles analog inhibits the reaction [[3-(2-hydroxy-4-(1,1-dimethylheptyl)phenyl)-4-(3-hydroxypropyl)cyclohexanol binds to and results in increased activity of CNR2 protein] inhibits the reaction [Colforsin results in increased chemical synthesis of Cyclic AMP]] (PMID 27429655)
- Indoles analog inhibits the reaction [3-(2-hydroxy-4-(1,1-dimethylheptyl)phenyl)-4-(3-hydroxypropyl)cyclohexanol binds to and results in increased activity of CNR2 protein] (PMID 27429655)
- Indoles analog inhibits the reaction [[3-(2-hydroxy-4-(1,1-dimethylheptyl)phenyl)-4-(3-hydroxypropyl)cyclohexanol binds to and results in increased activity of CNR2 protein] inhibits the reaction [Colforsin results in increased chemical synthesis of Cyclic AMP]] (PMID 27429655)
- iodopravadoline inhibits the reaction [3-(2-hydroxy-4-(1,1-dimethylheptyl)phenyl)-4-(3-hydroxypropyl)cyclohexanol results in increased activity of CNR2 protein] (PMID 31368508)
- JWH-073 inhibits the reaction [3-(2-hydroxy-4-(1,1-dimethylheptyl)phenyl)-4-(3-hydroxypropyl)cyclohexanol binds to CNR2 protein] (PMID 23537664)
- JWH-073 metabolite inhibits the reaction [3-(2-hydroxy-4-(1,1-dimethylheptyl)phenyl)-4-(3-hydroxypropyl)cyclohexanol binds to CNR2 protein] (PMID 23537664)
- methyl 2-(1-(4-fluorobenzyl)-1H-indazole-3-carboxamido)-3-methylbutanoate analog inhibits the reaction [3-(2-hydroxy-4-(1,1-dimethylheptyl)phenyl)-4-(3-hydroxypropyl)cyclohexanol binds to CNR2 protein] (PMID 29549157)
- methyl 2-(1-(4-fluorobenzyl)-1H-indazole-3-carboxamido)-3-methylbutanoate inhibits the reaction [3-(2-hydroxy-4-(1,1-dimethylheptyl)phenyl)-4-(3-hydroxypropyl)cyclohexanol binds to CNR2 protein] (PMID 29549157)
- N-(1-adamantyl)-1-(5-fluoropentyl)-1H-indazole-3-carboxamide inhibits the reaction [3-(2-hydroxy-4-(1,1-dimethylheptyl)phenyl)-4-(3-hydroxypropyl)cyclohexanol binds to and results in increased activity of CNR2 protein] (PMID 27429655)
- N-(1-adamantyl)-1-(5-fluoropentyl)-1H-indazole-3-carboxamide inhibits the reaction [[3-(2-hydroxy-4-(1,1-dimethylheptyl)phenyl)-4-(3-hydroxypropyl)cyclohexanol binds to and results in increased activity of CNR2 protein] inhibits the reaction [Colforsin results in increased chemical synthesis of Cyclic AMP]] (PMID 27429655)
- N-(1-adamantyl)-1-pentylindazole-3-carboxamide analog inhibits the reaction [3-(2-hydroxy-4-(1,1-dimethylheptyl)phenyl)-4-(3-hydroxypropyl)cyclohexanol binds to and results in increased activity of CNR2 protein] (PMID 27429655)
- N-(1-adamantyl)-1-pentylindazole-3-carboxamide analog inhibits the reaction [[3-(2-hydroxy-4-(1,1-dimethylheptyl)phenyl)-4-(3-hydroxypropyl)cyclohexanol binds to and results in increased activity of CNR2 protein] inhibits the reaction [Colforsin results in increased chemical synthesis of Cyclic AMP]] (PMID 27429655)
